Lenalidomide
Homo sapiens, Comparative Toxicogenomics Database, MeSH D000077269

Lenalidomide results in decreased expression of mRNA:
- F2R, IL1R1, IL6ST, TEK, TGFBR1, TNFRSF1A, TNFRSF1B (PMID 15618473)
- FGFR2, FGFR3 (PMID 30834740)

Lenalidomide results in decreased expression of protein:
- F2R, TGFBR1 (PMID 15618473)
- FGFR2 (PMID 30834740)

Lenalidomide affects the expression of mRNA:
- FGFR1 (PMID 30834740)

Interactions in context:
- CRBN results in increased susceptibility to Lenalidomide (PMID 26186254)
- Lenalidomide binds to [CRBN protein binds to DDB1 protein] (PMID 25108355)
- Lenalidomide binds to [SALL4 protein binds to CRBN protein] (PMID 30067223)
- Lenalidomide inhibits the reaction [CRBN protein binds to and results in increased ubiquitination of and results in increased degradation of MEIS2 protein] (PMID 25043012)
- Lenalidomide results in increased degradation of and results in decreased expression of CSNK1A1 protein (PMID 30067223)
- [Dexamethasone co-treated with Lenalidomide co-treated with Bortezomib] results in increased expression of F3 mRNA (PMID 23696885)
- [Dexamethasone co-treated with Lenalidomide co-treated with Bortezomib] results in increased expression of F3 protein (PMID 23696885)
- [Dexamethasone co-treated with Lenalidomide] results in increased expression of F3 mRNA (PMID 23696885)
- [Dexamethasone co-treated with Lenalidomide] results in increased expression of F3 protein (PMID 23696885)
- Lenalidomide results in increased degradation of and results in decreased expression of FAM83F protein (PMID 30067223)
- Lenalidomide promotes the reaction [[Tetradecanoylphorbol Acetate co-treated with Ionomycin] results in increased secretion of IL2 protein] (PMID 16241859)
- Lenalidomide results in increased degradation of and results in decreased expression of RAB28 protein (PMID 30067223)
- Lenalidomide results in increased degradation of and results in decreased expression of SALL4 protein (PMID 30067223)
- Lenalidomide results in increased degradation of and results in decreased expression of ZNF827 protein (PMID 30067223)

Effects on cell and tissue processes:
- Lenalidomide results in decreased cell growth, in Human Umbilical Vein Endothelial Cells, Cell Line (PMID 30834740)
- Lenalidomide results in decreased cell growth, in MCF-7 Cells (PMID 30834740)
- [Lenalidomide results in decreased cell growth] which results in decreased expression of FGFR1 mRNA, in MCF-7 Cells (PMID 30834740)
- [Lenalidomide results in decreased cell growth] which results in decreased expression of FGFR2 mRNA, in Human Umbilical Vein Endothelial Cells, Cell Line (PMID 30834740)
- [Lenalidomide results in decreased cell growth] which results in decreased expression of FGFR2 mRNA, in MCF-7 Cells (PMID 30834740)
- [Lenalidomide results in decreased cell growth] which results in decreased expression of FGFR2 protein, in Human Umbilical Vein Endothelial Cells, Cell Line (PMID 30834740)
- [Lenalidomide results in decreased cell growth] which results in decreased expression of FGFR2 protein, in MCF-7 Cells (PMID 30834740)
- [Lenalidomide results in decreased cell growth] which results in decreased expression of FGFR3 mRNA, in MCF-7 Cells (PMID 30834740)
- [Lenalidomide results in decreased cell growth] which results in increased expression of FGFR1 mRNA, in Human Umbilical Vein Endothelial Cells, Cell Line (PMID 30834740)
- [Lenalidomide co-treated with Dexamethasone] promotes the reaction [afuresertib results in decreased cellular metabolic process], in Blood, Cell Line, Tumor (PMID 29928335)
- Lenalidomide results in increased lymphocyte activation, in T-Lymphocytes (PMID 20307255)
- Lenalidomide results in increased lymphocyte activation, in Killer Cells, Natural (PMID 20307255)
- [Dexamethasone co-treated with Lenalidomide co-treated with Bortezomib] results in increased positive regulation of blood coagulation, in Blood Vessels, Endothelial Cells, Cell Line (PMID 23696885)
- [Dexamethasone co-treated with Lenalidomide co-treated with Bortezomib] results in increased positive regulation of blood coagulation, in Monocytes, Cell Line (PMID 23696885)
- [Dexamethasone co-treated with Lenalidomide] results in increased positive regulation of blood coagulation, in Blood Vessels, Endothelial Cells, Cell Line (PMID 23696885)
- [Dexamethasone co-treated with Lenalidomide] results in increased positive regulation of blood coagulation, in Monocytes, Cell Line (PMID 23696885)
- F3 protein affects the reaction [[Dexamethasone co-treated with Lenalidomide co-treated with Bortezomib] results in increased positive regulation of blood coagulation], in Blood Vessels, Endothelial Cells, Cell Line (PMID 23696885)
- F3 protein affects the reaction [[Dexamethasone co-treated with Lenalidomide co-treated with Bortezomib] results in increased positive regulation of blood coagulation], in Monocytes, Cell Line (PMID 23696885)
- F3 protein affects the reaction [[Dexamethasone co-treated with Lenalidomide] results in increased positive regulation of blood coagulation], in Blood Vessels, Endothelial Cells, Cell Line (PMID 23696885)
- F3 protein affects the reaction [[Dexamethasone co-treated with Lenalidomide] results in increased positive regulation of blood coagulation], in Monocytes, Cell Line (PMID 23696885)
- [Lenalidomide co-treated with Bortezomib] results in increased positive regulation of blood coagulation, in Monocytes, Cell Line (PMID 23696885)
- [Dexamethasone co-treated with Lenalidomide] results in increased positive regulation of humoral immune response, in Blood (PMID 23892921)
